Organism: Homo sapiens

Regulation collected from pathway and interaction resources:
1. KLHL12 (Kelch-like protein 12) activates [this gene product] [ELM, HINT, HuRI, SIGNOR; PMID 32433973, 35120648]
2. CUL3+RBX1+SKP1 complex activates [this gene product] [SIGNOR; PMID 32433973]
3. AR (Androgen receptor) regulates transcription of [this gene product] [HTRIdb; PMID 20610535]
4. hsa-miR-126 targets the mRNA of [this gene product] [miRTarBase; PMID 33501603]
5. Binding partners, no direction known: CHMP1A [HPRD, SPIKE; PMID 17353931, 17145710]

Intercellular roles and location: intracellular, transmembrane

Target: LNPK
Identifier: Q9C0E8
Protein name: Endoplasmic reticulum junction formation protein lunapark